Normal, physiological insulin signaling transduction (left) and an altered pathway following insulin withdrawal (right) in adult hippocampal neural stem cells
PMC4133905

Possible Homo sapiens genes, matched automatically to the figure's text: TSC1, TSC2, MTOR
